Possible Homo sapiens genes, matched automatically to the figure's text: TAM, SPP1, HIF1A, CCL8, MMP9, MMP12, CCR5

Caption: TAMs display a wide range of phenotypes. SPP1⁺ TAMs perform multiple protumor functions, including promoting metastasis, angiogenesis, and immunosuppression. This subset facilitates tumor-cell migration via SPP1–CD44 interaction, and mediates ECM degradation through upregulation of MMP9 and MMP12. In addition, SPP1⁺ TAMs secrete VEGF and PDGF to drive neovascularization. CCL18⁺ TAMs are believed to represent a terminally differentiated state within the SPP1⁺ macrophage lineage and further enhance immunosuppression by recruiting naïve T cells and promoting their differentiation into Tregs. C1Q⁺ TAMs may be associated with favorable responses to immune-checkpoint blockade. FCN1⁺ TAMs are considered intermediates in the monocyte-to-macrophage differentiation trajectory, with the potential to give rise to both C1Q⁺ and SPP1⁺ TAM subsets.TREM2⁺ macrophages exhibit a strong positive correlation with the accumulation of regulatory T cells and a negative correlation with cytotoxic CD8⁺ T cell infiltration. Functionally, this subset suppresses CD8⁺ T cell activity through lipid uptake and Treg interaction. Angiogenesis-associated TAMs (Angio-TAMs) are marked by high expression of HIF1A and SLC2A1, which drives tumor angiogenesis. Another vascular-related TAM subset is the LYVE1⁺ TAMs, which form multicellular perivascular clusters near blood vessels. IL-6 signaling promotes CCR5 expression in these TAMs, facilitating their localization. Additionally, elevated expression of HO-1 in LYVE1⁺ PvTAMs contributes to immune exclusion of CD8⁺ T cells from the tumor microenvironment. Although IFN-responsive TAMs (IFN-TAMs) exhibit a phenotype resembling M1-like macrophages, they demonstrate strong immunosuppressive functions by suppressing T cell activity through tryptophan-degrading metabolic pathways and recruiting regulatory T cells to promote immune evasion
Paper: Decoding the CAF–TAM axis: multi-omics dissection and therapeutic targeting of stromal–immune crosstalk in the tumor microenvironment. Yage Fu, et al. Cell Death Dis. 2026 Dec;17(1). PMC13219477, F2
Pathway figure: Phenotypic diversity and functional specialization of tumor-associated macrophage (TAM) subsets in the tumor microenvironment
